# Carpipramine maleate (JAN)
KEGG drug D01449
Also called: Defekton (TN)

## Properties
- Formula: C28H38N4O. C4H4O4
- Exact mass: 562.3155
- Mol weight: 562.70

## Efficacy
- Antidepressant

## Class
- Neuropsychiatric agent
- DG03200  Antipsychotic agent
- DG01942  Iminobenzyl antipsychotic

## Classification
- Drug groups > Neuropsychiatric agent > DG03200  Antipsychotic agent > DG01942  Iminobenzyl antipsychotic > DG01312  Carpipramine

## Comment
- Tricyclic antidepressant, Iminodibenzyl derivative
- Same as: C12896
- Chemical structure group: DG01312

## Cross-references
- CAS: 100482-23-3
- PubChem: 7848512
- ChEBI: 31361
- LigandBox: D01449
- J-GLOBAL: J2.207.061D
